Possible Homo sapiens genes, matched automatically to the figure's text: CTNNB1, CDH1, CDC42, RAC1, PAK2, APC, ERBIN, EGFR
Possible Mus musculus genes, matched automatically to the figure's text: Ctnnb1, Cdh1, Cdc42, Rac1, Pak2, Lat, Apc, Erbin, Egfr

Caption: Merlin regulates different developmental signaling pathways. Merlin a) enables Hippo-dependent YAP/TAZ destruction, b) restrains β-catenin nuclear activity in the WNT pathway, c) regulates TGF-β signaling activation, d) restricts activation of PGFR and EGFR, e) controls Notch receptor levels availability, and f) disturbs the oxidative milieu resulting in the activation of Hh signaling pathway
Paper: Merlin regulates signaling events at the nexus of development and cancer. Mateus Mota, et al. Cell Commun Signal. 2020;18:63. PMC7164249, F1
Pathway figure: Merlin regulates different developmental signaling pathways
